A0A0A6YVY4
Organism: Mus musculus

Ligands in cell-cell communication lists:
- Sbp (Prostatic spermine-binding protein): listed by OmniPath ligrecextra; PMID 20802527